# Helium (USP)
KEGG drug D04420

Properties
- Formula: He
- Exact mass: 4.0026
- Mol weight: 4.00

Efficacy
- Medical gases (diluent for)

Products
- HELIUM (A-OX WELDING SUPPLY) ,

Classification
- Anatomical Therapeutic Chemical (ATC) classification > V VARIOUS > V03 ALL OTHER THERAPEUTIC PRODUCTS > V03A ALL OTHER THERAPEUTIC PRODUCTS > V03AN Medical gases > V03AN03 Helium

Comment
- ATC code: V03AN03
- Product: D04420<US>

Cross-references
- CAS: 7440-59-7
- PubChem: 47206296
- NIKKAJI: J3.101A
